Proposed metabolic pathway of 3‐OH‐GA formation
Formation of 3‐hydroxyglutaric acid in glutaric aciduria type I: in vitro participation of medium chain acyl‐CoA dehydrogenase. Verena Peters, et al. JIMD Rep. 2019 May;47(1):30-34. PMC6498835, F2

Proposed metabolic pathway of 3‐OH‐GA formation. Glutaryl‐CoA is formed within the catabolic pathway of lysine, tryptohan, and hydroxylysine. Deficient activity of glutaryl‐CoA dehydrogenase (GCDH) results in elevated levels of glutaryl‐CoA. Glutaryl‐CoA can be degraded by MCAD (and lower activity of SCAD or LCAD), and the subsequent conversion of glutaconyl‐CoA to 3‐hydroxyglutaryl‐CoA (3‐OH‐GA‐CoA) is catalyzed by 3‐methylglutaconyl‐CoA hydratase (3‐MGH)
